phenolic malonylglucosides biosynthesis

Organisms with evidence: Arabidopsis thaliana, Nicotiana tabacum
Source: PlantCyc 17.0

Identifier: PWY-6930
Pathway class: Detoxification; Metabolic Clusters
Expected taxonomic range: Embryophyta
References: PMID 15860007, 20626660, 7894495

Summary:
General Background Plants must confront many different dangerous xenobiotic compounds in their environments. Often, plant enzymes modify these compounds to change their reactivity and/or subcellular localization in order to render them less toxic [PMID 20626660]. Glycosylation, glutathione conjugation, sulfonylation, and other modifications have been observed in many plant species and their role in detoxification has been compared to xenobiotic modifications that take place in the liver [PMID 7894495]. Sometimes, multiple modifications may be introduced sequentially, such as the glycosylation followed by malonylation depicted in this pathway [PMID 6303788, 1832837, 20626660, 11598135]. About This Pathway Naphthols are phenolic xenobiotic compounds that may be encountered in the soil by plants. Studies on tobacco cultured cells indicate that naphthols are harmful. Not surprisingly, tobacco, as well as several other plant species, including Arabidopsis thaliana, Medicago truncatula, and Oryza sativa (rice) modify naphthols forming compounds such as 2-naphthol 6'-O-malonylglucoside [PMID 15860007, 20626660]. In this pathway, glucosyl moieties are first introduced by glucosyltransferases. When plants are grown in liquid media, glucosylated naphthols are excreted into the solution by some plant species, including Arabidopsis and tobacco [PMID 20626660]. However, malonyltransferases, such as two enzymes identified in Arabidopsis (PMaT1 and PMaT2) and one in tobacco can further modify the glucosylated naphthols to produce malonylated glucosides. In contrast to the glucosides, these doubly modified compounds appear to be retained within plants, presumably within the vacuole [PMID 20626660]. The compounds present in this pathway represent a subset of the products that can be formed by PMaT1 and PMaT2 in vitro. Further work will be required to understand the biologically relevant substrates of these enzymes and to gain a better understanding of how both glycosylation and subsequent malonylation of compounds contribute to plant defense against both xenobiotics and endogenously produced harmful compounds [PMID 20626660].

Reaction steps:
1. 2-naphthol + UDP-α-D-glucose => 2-naphthol glucoside + UDP + H+ (EC 2.4.1.35; RXN-12696)
   no enzyme is linked to this step in the database
2. 2-naphthol glucoside + malonyl-CoA => 2-naphthol 6'-O-malonylglucoside + coenzyme A (EC 2.3.1; RXN-12695)
   enzyme: 2-naphthol glucoside 6'-O malonyltransferase [Arabidopsis thaliana], encoded by AT5G39050; evidence: PMID 20626660. Note: PMaT1 is a phenolic glucoside malonyltransferase based on the analysis of the metabolic phenotype of a pmat1 mutant as well as in vitro assays. In these assays, PMaT1 showed high activity with 2-naphthol glucoside (100%) and slightly higher activity with kaempferol 7-O-glucoside (108%) (with a Km of 31 µM and a kcat of 33 sec^-1). It showed less activity with 1-naphthol glucoside (78%), kaempferol-3-glucoside (68%), and daidzin (42%). Very low activity was observed using 4-methylumbelliferyl glucoside (13%) or scopolin (8%) as the substrate. And, no activity could be detected against kaempferol 3,7-O-diglucoside, salicylate 2-O-β-D-glucoside, or phlorizin. Additional kinetic details are provided with individual reactions below. The activty profile and substrate specificity of PMaT1 differed from that observed with the related PMaT2 enzyme. In Arabidopsis, phenolic xenobiotics such as naphthols are regularly glucosylated in order to help detoxify them. They may then be exported from the cell as glucosides. However, malonyltranferases, such as PMaT1 can further modify these compounds. If this directs them for storage in the vacuole, it would be expected to serve as a protective modification, however, it appears that germinating seeds over-expressing PMAT1 are more sentive to 2-naphthol, perhaps due to a build-up of 2-naphthol 6'-O-malonylglucoside in the cytosol. Therefore the role of PMaT1-mediated xenobiotic glucoside malonylation in plant growth requires further investigation. It is also possible that PMaT1 could act on endogenous phenolic glucosides found in Arabidopsis..
   enzyme: 2-naphthol glucoside glucoside 6'-O malonyltransferase [Arabidopsis thaliana], encoded by AT3G29670; evidence: PMID 20626660. Note: PMaT2 is a phenolic glucoside malonyltransferase based on in vitro assays. In these assays, PMaT2 showed highest activity with 4-methylumbelliferyl glucoside (372 +/- 24 nkat mg protein^-1) followed by phenyl glucoside. It showed less activity with 4-nitrophenyl glucoside, 1-naphthol glucoside, and kaempferol 7-O-glucoside. In contrast to PMaT1, it showed relatively low activity against 2-naphthol glucoside. And, no activity could be detected against daidzin or kaempferol-3-glucoside, even though PMaT1 could use both of these compounds as substrates. The role and biological importance of PMaT2-mediated malonylation in the modification of external xenobiotic glucosides, as well as potential endogenous phenolic glucosides require further investigation.
3. 1-naphthol + UDP-α-D-glucose => 1-naphthol glucoside + UDP + H+ (EC 2.4.1.35; RXN-12698)
   no enzyme is linked to this step in the database
4. 1-naphthol glucoside + malonyl-CoA => 1-naphthol 6'-O-malonylglucoside + coenzyme A (EC 2.3.1; RXN-12697)
   enzyme: 1-naphthol glucoside 6'-O malonyltransferase [Arabidopsis thaliana], encoded by AT5G39050; evidence: PMID 20626660. Note: PMaT1 is a phenolic glucoside malonyltransferase based on the analysis of the metabolic phenotype of a pmat1 mutant as well as in vitro assays. In these assays, PMaT1 showed high activity with 2-naphthol glucoside (100%) and slightly higher activity with kaempferol 7-O-glucoside (108%) (with a Km of 31 µM and a kcat of 33 sec^-1). It showed less activity with 1-naphthol glucoside (78%), kaempferol-3-glucoside (68%), and daidzin (42%). Very low activity was observed using 4-methylumbelliferyl glucoside (13%) or scopolin (8%) as the substrate. And, no activity could be detected against kaempferol 3,7-O-diglucoside, salicylate 2-O-β-D-glucoside, or phlorizin. Additional kinetic details are provided with individual reactions below. The activty profile and substrate specificity of PMaT1 differed from that observed with the related PMaT2 enzyme. In Arabidopsis, phenolic xenobiotics such as naphthols are regularly glucosylated in order to help detoxify them. They may then be exported from the cell as glucosides. However, malonyltranferases, such as PMaT1 can further modify these compounds. If this directs them for storage in the vacuole, it would be expected to serve as a protective modification, however, it appears that germinating seeds over-expressing PMAT1 are more sentive to 2-naphthol, perhaps due to a build-up of 2-naphthol 6'-O-malonylglucoside in the cytosol. Therefore the role of PMaT1-mediated xenobiotic glucoside malonylation in plant growth requires further investigation. It is also possible that PMaT1 could act on endogenous phenolic glucosides found in Arabidopsis..
   enzyme: 1-naphthol glucoside glucoside 6'-O malonyltransferase [Arabidopsis thaliana], encoded by AT3G29670; evidence: PMID 20626660. Note: PMaT2 is a phenolic glucoside malonyltransferase based on in vitro assays. In these assays, PMaT2 showed highest activity with 4-methylumbelliferyl glucoside (372 +/- 24 nkat mg protein^-1) followed by phenyl glucoside. It showed less activity with 4-nitrophenyl glucoside, 1-naphthol glucoside, and kaempferol 7-O-glucoside. In contrast to PMaT1, it showed relatively low activity against 2-naphthol glucoside. And, no activity could be detected against daidzin or kaempferol-3-glucoside, even though PMaT1 could use both of these compounds as substrates. The role and biological importance of PMaT2-mediated malonylation in the modification of external xenobiotic glucosides, as well as potential endogenous phenolic glucosides require further investigation.
5. 4-methylumbelliferyl glucoside + malonyl-CoA => 4-methylumbelliferone 6'-O-malonylglucoside + coenzyme A (EC 2.3.1; RXN-12699)
   enzyme: 4-methylumbelliferyl glucoside 6'-O malonyltransferase [Arabidopsis thaliana], encoded by AT5G39050; evidence: PMID 20626660. Note: PMaT1 is a phenolic glucoside malonyltransferase based on the analysis of the metabolic phenotype of a pmat1 mutant as well as in vitro assays. In these assays, PMaT1 showed high activity with 2-naphthol glucoside (100%) and slightly higher activity with kaempferol 7-O-glucoside (108%) (with a Km of 31 µM and a kcat of 33 sec^-1). It showed less activity with 1-naphthol glucoside (78%), kaempferol-3-glucoside (68%), and daidzin (42%). Very low activity was observed using 4-methylumbelliferyl glucoside (13%) or scopolin (8%) as the substrate. And, no activity could be detected against kaempferol 3,7-O-diglucoside, salicylate 2-O-β-D-glucoside, or phlorizin. Additional kinetic details are provided with individual reactions below. The activty profile and substrate specificity of PMaT1 differed from that observed with the related PMaT2 enzyme. In Arabidopsis, phenolic xenobiotics such as naphthols are regularly glucosylated in order to help detoxify them. They may then be exported from the cell as glucosides. However, malonyltranferases, such as PMaT1 can further modify these compounds. If this directs them for storage in the vacuole, it would be expected to serve as a protective modification, however, it appears that germinating seeds over-expressing PMAT1 are more sentive to 2-naphthol, perhaps due to a build-up of 2-naphthol 6'-O-malonylglucoside in the cytosol. Therefore the role of PMaT1-mediated xenobiotic glucoside malonylation in plant growth requires further investigation. It is also possible that PMaT1 could act on endogenous phenolic glucosides found in Arabidopsis..
   enzyme: 4-methylumbelliferyl glucoside 6'-O-malonyltransferase [Arabidopsis thaliana], encoded by AT3G29670; evidence: PMID 20626660. Note: PMaT2 is a phenolic glucoside malonyltransferase based on in vitro assays. In these assays, PMaT2 showed highest activity with 4-methylumbelliferyl glucoside (372 +/- 24 nkat mg protein^-1) followed by phenyl glucoside. It showed less activity with 4-nitrophenyl glucoside, 1-naphthol glucoside, and kaempferol 7-O-glucoside. In contrast to PMaT1, it showed relatively low activity against 2-naphthol glucoside. And, no activity could be detected against daidzin or kaempferol-3-glucoside, even though PMaT1 could use both of these compounds as substrates. The role and biological importance of PMaT2-mediated malonylation in the modification of external xenobiotic glucosides, as well as potential endogenous phenolic glucosides require further investigation.

Genes (2): AT5G39050, AT3G29670
